Pathway figure: The NRPS-PKS pathway for mycobactin biosynthesis
Paper: Adenylating Enzymes in Mycobacterium tuberculosis as Drug Targets. Benjamin P. Duckworth, et al. Curr Top Med Chem. ;12(7):766-796. PMC3808994, F13
